Left side:
- [protein]-C-terminal L-amino acid-glycyl-phosphatidylserine: GENERIC:17326; reactive part C-terminal L-amino acid-(phosphatidylserine)-amidated glycine residue (CHEBI:172942)
- H2O [water]: CHEBI:15377; formula H2O, charge 0; SMILES O
Right side:
- 1,2-diacyl-sn-glycero-3-phospho-L-serine-N-glycine [phosphatidylserine amidated glycine zwitterion]: CHEBI:176543; formula C10H14N2O11PR2, charge -1; SMILES *C(=O)OC[C@H](COP(=O)([O-])OC[C@H](NC(=O)C[NH3+])C(=O)[O-])OC(*)=O
- [protein]-C-terminal L-amino acid: GENERIC:17349; reactive part C-terminal proteinogenic amino-acid residue (CHEBI:90782)
Reaction SMILES (left to right): *N[C@@H](*)C(=O)NCC(=O)N[C@@H](COP(=O)([O-])OC[C@@H](COC([1*])=O)OC([2*])=O)C(=O)[O-].[H]O[H]>>*C(=O)OC[C@H](COP(=O)([O-])OC[C@H](NC(=O)C[NH3+])C(=O)[O-])OC(*)=O.*N[C@@H](*)C(=O)[O-]
Status: approved, chemically balanced.

Enzymes curated in Swiss-Prot (1 proteins, 1 organisms):
- Legionella pneumophila subsp. pneumophila (strain Philadelphia 1 / ATCC 33152 / DSM 7513): ravZ, Cysteine protease RavZ (Q5ZUV9; experimental; PMID:33909989)

Literature: PMID:29458288

These participants make up RHEA:67912: [protein]-C-terminal L-amino acid-glycyl-phosphatidylserine + H2O = 1,2-diacyl-sn-glycero-3-phospho-L-serine-N-glycine + [protein]-C-terminal L-amino acid
